TAK1 activates NFkB by phosphorylation and activation of IKKs complex

Organism: Gallus gallus
Source: Reactome R-GGA-434001; GO: activation of NF-kappaB-inducing kinase activity (GO:0007250)

NF-kappa-B is sequestered in the cytoplasm in a complex with inhibitor of NF-kappa-B (IkB). Almost all NF-kappa-B activation pathways are mediated by IkB kinase (IKK), which phosphorylates IkB resulting in dissociation of NF-kappa-B from the complex. This allows translocation of NF-kappa-B to the nucleus where it regulates gene expression.
Evidence (PubMed): 1533881, 16056267, 15145317, 17496917

Part of: NFkB and MAPK activation mediated by TRAF6; TRAF6 mediated induction of proinflammatory cytokines; NFkB and MAPK activation mediated by TRAF6 upon TLR7 or TLR21 stimulation

Steps in order:

Step 1: Phosphorylation of IKKs complex by activated TAK1
Inputs: 2 ATP + IKKs_complex (Inhibitor of kappa B kinases)
Outputs: 2 ADP + activated IKKs complex
Compartment: cytosol
Catalysed by: Activated chicken TAK1 complexes, protein serine/threonine kinase activity (active unit: phosphorylated TAK1 (MAP3K7)) (EC 2.7.11.-)
The IKKs - IkB kinase (IKK) complex serves as the master regulator for the activation of NF-kB by various stimuli. It contains two catalytic subunits, IKK alpha and IKK beta, and a regulatory subunit, IKKgamma/NEMO. The activation of IKK complex and the NFkB mediated antiviral response are dependent on the phosphorylation of IKK alpha/beta at its activation loop and the K63-linked ubiquitination of NEMO[Solt et al 2009; Li et al 2002]. NEMO ubiquitination by TRAF6 is required for optimal activation of IKKalpha/beta. This basic trimolecular complex is referred to as the IKK complex.
Each catalytic IKK subunit has an N-terminus kinase domain, a leucine zipper (LZ) motif, a helix-loop-helix (HLH) and a C-terminus NEMO binding domain (NBD). IKK catalytic subunits are dimerized through their LZ motifs.
IKK beta is the major IKK catalytic subunit for NF-kB activation. Phosphorylation in the activation loop of IKK beta requires Ser177 and Ser181 (data for human proteins) and thus activates the IKK kinase activity, leading to the IkB alpha phosphorylation and NF-kB activation.
Chicken IKK alpha and IKK beta showed 81% and 68% identity to the corresponding human IKK kinases (UniProtKB sequence data using NCBI BLASTP 2.2.20). Multiple sequence alignment of the proteins by ClustalW demonstrated that chicken IKK alpha serine residues 190 and 194 correspond to human Ser176 and Ser180, that are required for the activation. It is unclear what serine residues of chicken IKK beta are involved into the phosphorylation.
Chicken IKK gamma or NEMO is considered as avian lost.[Cormican et al 2009].
Where:
  IKKs_complex (Inhibitor of kappa B kinases) = complex of Inhibitor of NF kappa B kinase(IKKA)_subunit alpha (CHUK), IKBKB(IKK_beta) (RCJMB04_29g15)
  activated IKKs complex = complex of phospho_IKBKB(IKK_beta)_CHICK (RCJMB04_29g15), phospho IKBKA (IKK alpha)_CHICK (CHUK)
  phospho_IKBKB(IKK_beta)_CHICK (RCJMB04_29g15): with 2 x O-phospho-L-serine
  phospho IKBKA (IKK alpha)_CHICK (CHUK): with O-phospho-L-serine at 190, O-phospho-L-serine at 194
  Activated chicken TAK1 complexes = any of pUB-TRAF6:TAB2:TAB3:TAB1:free K63-pUb chain:phospho TAK1, p-IRAK2: pUb_oligo TRAF6 : phospho TAK1 :TAB1 : TAB2/TAB3 : K63linked free pUb chain
  pUB-TRAF6:TAB2:TAB3:TAB1:free K63-pUb chain:phospho TAK1 = complex of 2 K63_polyubiquitin chain, 2 pUb_TRAF6, 2 TAB2 (ENSGALP00000020155), 2 TAB3 (MAP3K7IP3), 2 TAB1 (RCJMB04_15c17), 2 phosphorylated TAK1 (MAP3K7)
  pUb_TRAF6 = complex of TRAF6, K63_polyubiquitin chain
  phosphorylated TAK1 (MAP3K7): with 2 x O-phospho-L-threonine
  p-IRAK2: pUb_oligo TRAF6 : phospho TAK1 :TAB1 : TAB2/TAB3 : K63linked free pUb chain = complex of 2 free K63_polyubiquitin chain, 2 TAB1 (RCJMB04_15c17), 2 chicken TAB2/TAB3, pUb oligo TRAF6 : p-IRAK2, 2 phosphorylated TAK1 (MAP3K7)
  chicken TAB2/TAB3 = any of TAB2 (ENSGALP00000020155), TAB3 (MAP3K7IP3)
  pUb oligo TRAF6 : p-IRAK2 = complex of phosphorylated IRAK2 (RCJMB04_29d24), 3 K63 linked pUb TRAF6
  phosphorylated IRAK2 (RCJMB04_29d24): with 2 x phosphorylated residue
  K63 linked pUb TRAF6 = complex of K63-linked Ub TRAF6, K63 polyubiquitin chain
  K63-linked Ub TRAF6: with ubiquitinylated lysine
Evidence (PubMed): 17332413, 17047224, 19539094, 17496917
Follows, from another pathway: Activation of recruited TAK1 within the complex p-IRAK2: pUb-TRAF6:TAB2/TAB3:TAB1:TAK1 (in NFkB and MAPK activation mediated by TRAF6); Activation of recruited TAK1 (in TRAF6 mediated induction of proinflammatory cytokines)
Next: step 2

Step 2: activated IKKs phosphorylates IkB alpha causing the NFkB complex to dissociate from the phospho-IkB
Inputs: 2 ATP + IkB alpha : NFkB complex
Outputs: 2 ADP + phosphorylated IkB_alpha (NFKBIA) + NFkB complex(p50/p65)
Compartment: cytosol
Catalysed by: activated IKKs complex, protein serine/threonine kinase activity (active unit: phospho_IKBKB(IKK_beta)_CHICK (RCJMB04_29g15)) (EC 2.7.11.-)
The phosphorylation and ubiquitination of IkB kinase complex is mediated by two distinct pathways, either the classical or alternative pathway. In the classical NF-kB signaling pathway, the activated IKK complex, predominantly acting through IKK beta in an IKK gamma-dependent manner, catalyzes the phosphorylation of IkBs (at sites corresponding to Ser32 and Ser36 of human IkB-alpha or Ser19 and Ser22 of human IkB-beta), polyubiquitination (at sites corresponding to Lys21 and Lys22 of human IkB-alpha) and subsequent degradation by the 26S proteasome. The K-48 ubiquitination is mediated by the E2 ubiquitin ligases (or SCFs) formed by three subunits: Skp1, Cul A (Cdc53), and one of many F-box proteins.
Chicken IkB-alpha shows 71% identity to the human IkB alpha kinase. Multiple sequence alignment of the human and chicken IKB-alpha showed that chicken Ser36 and Ser40 correspond to human Ser32 and Ser 36 mentioned above.
There is insufficient data for chicken IkB beta to make a comparison with other species.
Where:
  IkB alpha : NFkB complex = complex of NFkB1_p50, IkB_alpha (NFKBIA), REL_A (RELA)
  phosphorylated IkB_alpha (NFKBIA): with O-phospho-L-serine at 36, O-phospho-L-serine at 40
  NFkB complex(p50/p65) = complex of NFkB1_p50, REL_A (RELA)
Evidence (PubMed): 17047224
Follows, from another pathway: chicken RIP1 facilitates IKKs complex activation (in NFkB activation mediated by RIP1 complexed with activated TLR3); p-IRAK2- TRAF6 dissociates from the activated TRL7 or 21 (in NFkB and MAPK activation mediated by TRAF6 upon TLR7 or TLR21 stimulation); Phosphorylation of IKKs complex mediated by MEKK1 (in TRAF6 mediated NF-kB activation)
Next: step 3

Step 3: Released NFkB complex migrates to the nucleus and turns on transcription
Inputs: NFkB complex(p50/p65) [cytosol]
Outputs: NFkB complex(p50/p65) [nucleoplasm]
NFkB is a family of transcription factors that play pivotal roles in immune, inflammatory, and antiapoptotic responses. There are five NF-kB/Rel family members, p65 (RelA), RelB, c-Rel, p50/p105 (NF-kappa-B1) and p52/p100 (NF-kappa-B2). All members of the NFkB family contain a highly conserved DNA-binding and dimerization domain called Rel-homology region (RHR). The RHR is responsible for homo- or heterodimerization. Therefore, NF-kappa-B exists in unstimulated cells as homo or heterodimers; the most common heterodimer is p65/p50. NF-kappa-B is sequestered in the cytosol of unstimulated cells through the interactions with a class of inhibitor proteins called IkBs, which mask the nuclear localization signal of NF-kB and prevent its nuclear translocation. Various stimuli induce the activation of the IkB kinase (IKK) complex, which then phosphorylates IkBs. The phosphorylated IkBs are ubiquitinated and then degraded through the proteasome-mediated pathway. The degradation of IkBs releases NF-kappa-B and and it can be transported into nucleus where it induces the expression of target genes.
Chicken NFkB p105 (precursor of p50) subunit and NFkB p65 subunit showed 71% and 51% identity to the corresponding human NFkB subunits (UniProtKB sequence data using NCBI BLASTP 2.2.20).
Evidence (PubMed): 15371334, 16056267, 15145317

Participating genes (11): CHUK, ENSGALP00000020155, MAP3K7, MAP3K7IP3, NFKB1, NFKBIA, RCJMB04_15c17, RCJMB04_29d24, RCJMB04_29g15, RELA, TRAF6